Reaction: (4Z)-5-Fluoro-2-hydroxymuconate <-> (4Z)-5-Fluoro-2-oxo-4-hexenedioate (SABIO-RK)

Leptothrix cholodnii: 2-hydroxymuconate tautomerase (EC 5.3.2.6), Lcho_3339 (B1Y2E4).
  - (4Z)-5-Fluoro-2-hydroxymuconate => (4Z)-5-Fluoro-2-oxo-4-hexenedioate; recombinant; pH 7.3, 24 °C; kcat 420 ± 40 s^-1, Km((4Z)-5-Fluoro-2-hydroxymuconate) 4e-05 ± 1e-05 M, concentration((4Z)-5-Fluoro-2-hydroxymuconate) 1.5e-05 to 0.00012 M, kcat/Km((4Z)-5-Fluoro-2-hydroxymuconate) 1.1e+07 ± 3e+06 M^-1 s^-1, concentration(unknown compound) 1.75e-09 M
Pseudomonas putida: 2-hydroxymuconate tautomerase (EC 5.3.2.6), xylH (Q01468).
  - (4Z)-5-Fluoro-2-hydroxymuconate => (4Z)-5-Fluoro-2-oxo-4-hexenedioate; recombinant; pH 7.3, 24 °C; Km((4Z)-5-Fluoro-2-hydroxymuconate) 3.4e-05 ± 4e-06 M, concentration(unknown compound) 1e-09 M, kcat/Km((4Z)-5-Fluoro-2-hydroxymuconate) 1.9e+07 ± 2e+06 M^-1 s^-1, concentration((4Z)-5-Fluoro-2-hydroxymuconate) 1.5e-05 to 0.00012 M, kcat 630 ± 30 s^-1